Caption: Differentially expressed genes in the cAMP signaling pathway. Green indicates downregulation, red indicates upregulation, and color intensity is proportional to fold change. Bold typeface represents genes differentially expressed in PAH samples relative to normal controls (q ≤ 5%). Red diamonds indicate genes differentially expressed in PAH samples relative to both normal controls and PH secondary to IPF (q ≤ 5%). AC, 3′,5′-cyclic AMP synthetase; AKAP, A kinase (PRKA) anchor protein; B-raf, v-raf murine sarcoma viral oncogene homolog B1; CAMK, Ca2+/calmodulin-dependent protein kinase; CNG, cyclic nucleotide gated channel β1; CREB, creb protein; EPAC (synonym RAPGEF3), Rap guanine nucleotide exchange factor 3; GRK2 (synonym ADRBK1), adrenergic, β, receptor kinase 1; GRK4 (synonym ADRBK4), adrenergic, β, receptor kinase 4; ICER, cAMP-responsive element modulator; MKP, member of dual specificity phosphatase; MP1, MAPK scaffold protein 1; PDE, phosphodiesterase; PKA, protein kinase, cAMP dependent, catalytic subunit; RGS, regulator of G protein signaling; STAT3, signal transducer and activator of transcription 3.
Paper: Genomewide RNA expression profiling in lung identifies distinct signatures in idiopathic pulmonary arterial hypertension and secondary pulmonary hypertension. Revathi Rajkumar, et al. Am J Physiol Heart Circ Physiol. 2010 Apr;298(4):H1235-H1248. PMC2853417, F4
Pathway figure: Differentially expressed genes in the cAMP signaling pathway
